One subsystem of Ankrah2021 - Genome scale metabolic model of Drosophila gut microbe Lactobacillus plantarum (BioModels MODEL2002040006), a genome-scale metabolic model of Lactiplantibacillus plantarum: 4 reactions and 7 genes.

- ATP + (R)-Glycerate -> 3-Phospho-D-glycerate + ADP + H+ in the cytoplasm. Glycerate kinase (EC 2.7.1.31), encoded by LpDm1_2321 or LpDm1_2427 or LpDm1_1639.
- 3-Phospho-D-glycerate + NAD+ -> 3-Phosphohydroxypyruvate + H+ + NADH in the cytoplasm. Phosphoglycerate dehydrogenase (EC 1.1.1.95), encoded by LpDm1_0557 or LpDm1_2236 or LpDm1_1267.
- 3-Phosphohydroxypyruvate + L-Glutamate -> 2-Oxoglutarate + O-Phospho-L-serine in the cytoplasm. Phosphoserine transaminase (EC 2.6.1.52), encoded by LpDm1_2235.
- H2O + O-Phospho-L-serine -> Phosphate + L-Serine in the cytoplasm. Phosphoserine phosphatase (L-serine) (EC 3.1.3.3), no gene assigned.

Genes: LpDm1_2321, LpDm1_2427, LpDm1_1639, LpDm1_0557, LpDm1_2236, LpDm1_1267, LpDm1_2235

Subsystem: Serine biosynthesis